PPFIA1 (Homo sapiens): relations recorded in PhosphoSitePlus

PPFIA1 has its phosphorylation controlled by CDK5 [PMID 21712546, 28760951].